Pathway of net citrate production in citrate-producing prostate epithelial cells
The Intermediary Metabolism of the Prostate: A Key to Understanding the Pathogenesis and Progression of Prostate Malignancy. L.C. Costello, et al. Oncology. ;59(4):269-282. PMC4472372, Fig. 1

The pathway of net citrate production in citrate-producing prostate epithelial cells. Aspartate provides the intramitochondrial source of oxaloacetate and glucose provides the source of acetyl-CoA for citrate synthesis. The key regulatory enzymes for citrate synthesis are mitochondrial aspartate aminotransferase and pyruvate dehydrogenase. Citrate oxidation is limited due to the inhibition of m-aconitase activity by the in-tramitochondrial accumulation of high zinc levels. Citrate accumulates within the cell and is ultimately secreted as a major constituent of prostatic fluid. Asp = Aspartate; Gluc = glucose; Glut = glutamate; OAA = oxalacetate; CoASH = coenzyme A; AcCoA = acetyl coenzyme A; Isocit = isocitrate; αKG = α-ketoglutarate; Succ = succinate; Mal = ma-late; Pyr = pyruvate; Lact = lactate; PDH = pyruvate dehydrogenase; CS = citrate synthase; ACON = aconitase; mAAT = mitochondrial aspartate aminotransferase; GDH = glutamic dehydrogenase.
